SMPD3 (sphingomyelin phosphodiesterase 3, neutral membrane (neutral sphingomyelinase II))
Signalling relations curated in SPIKE. Organism: Homo sapiens.

- Interacts with: RIF1 (Y2H) [PMID 17145710]; COPS6 (Y2H) [PMID 17145710]; PLEKHM1 (Y2H) [PMID 17145710]; MED31 (Y2H) [PMID 17145710]; SETDB1 (Y2H) [PMID 17145710]; CRMP1 (Y2H) [PMID 17145710]; GDF9 (Y2H) [PMID 17145710]; XRCC6 (Y2H) [PMID 17145710]